TRDN
Organism: Homo sapiens
Identifier: Q13061
Protein name: Triadin

Regulation collected from pathway and interaction resources:
- Binding partners, no direction known: CASQ2 [BioGRID, HINT, HPRD; PMID 10748065, 11113462, 7721813, 11069905, 14638677, 9287354]; HRC [HPRD, KEGG; PMID 11504710, 11741309, 12480542]; RYR1 [BioGRID, HINT, HPRD, Lit-BM-17; PMID 14638677, 9890886, 10212196, 7721813, 10531621, 11069905, 9287354]

Intercellular roles and location: intracellular, plasma membrane, transmembrane